A compound

[Properties]
  Formula: C3H4O3
  Exact mass: 88.0160
  Mol weight: 88.06

[Reactions]
  this compound + CoA + NAD+ <=> Acetyl-CoA + CO2 + NADH + H+ (R00705, EC 1.2.1.18, 1.2.1.27)
  this compound + CoA + NADP+ <=> Acetyl-CoA + CO2 + NADPH + H+ (R00706, EC 1.2.1.18)
  this compound + CoA + NADP+ <=> Malonyl-CoA + NADPH + H+ (R00740, EC 1.2.1.75)
  L-Alanine + this compound <=> Pyruvate + beta-Alanine (R00907, EC 2.6.1.18)
  beta-Alanine + 2-Oxoglutarate <=> this compound + L-Glutamate (R00908, EC 2.6.1.120, 2.6.1.19)
  this compound + NAD+ + H2O <=> Malonate + NADH + H+ (R01604, EC 1.2.1.15)
  this compound + NADP+ + H2O <=> Malonate + NADPH + H+ (R01607, EC 1.2.1.15)
  3-Hydroxypropanoate + NAD+ <=> this compound + NADH + H+ (R01608, EC 1.1.1.59)
  this compound + Nitrite + Hydrogen peroxide <=> 3-aci-Nitropropanoate + Oxygen + H2O (R01609, EC 1.7.3.5)
  this compound <=> Propynoate + H2O (R01611, EC 4.2.1.27)
  trans-3-Chloroacrylic acid + H2O <=> Hydrochloric acid + this compound (R05371, EC 3.8.1.-)
  cis-3-Chloroacrylic acid + H2O <=> Hydrochloric acid + this compound (R05372, EC 3.8.1.-)
  2-Deoxy-5-keto-D-gluconic acid 6-phosphate <=> this compound + Glycerone phosphate (R05378, EC 4.1.2.29)
  this compound <=> Acetaldehyde + CO2 (R06973, EC 4.2.1.155, 4.1.1.-)
  3-Hydroxypropanoate + NADP+ <=> this compound + NADPH + H+ (R09289, EC 1.1.1.298, 1.1.1.-)
  Aminoacrylate + H2O <=> this compound + Ammonia (R09983, EC 3.5.1.-)
  3-Oxopropionyl-CoA + H2O <=> this compound + CoA (R10947, EC 4.2.1.155)
  3-Hydroxypropanoate <=> this compound (R13457)

[Pathways]
  Pyrimidine metabolism (map00240)
  beta-Alanine metabolism (map00410)
  Inositol phosphate metabolism (map00562)
  Chloroalkane and chloroalkene degradation (map00625)
  Propanoate metabolism (map00640)
  Carbon fixation pathways in prokaryotes (map00720)
  Metabolic pathways (map01100)
  Microbial metabolism in diverse environments (map01120)
  Carbon metabolism (map01200)

[Modules]
  Malonate semialdehyde pathway, propanoyl-CoA => acetyl-CoA (M00013)
  Hydroxypropionate-hydroxybutylate cycle (M00375)
  3-Hydroxypropionate bi-cycle (M00376)
  Pyrimidine degradation, uracil => 3-hydroxypropanoate (M00939)
  Dimethylsulfoniopropionate (DMSP) degradation, cleavage pathway, DMSP => acetyl-CoA (M00991)
  Dimethylsulfoniopropionate (DMSP) degradation, cleavage pathway, DMSP => acrylate => acetyl-CoA (M00992)

[Classification]
  Compounds with biological roles > Organic acids > Carboxylic acids > 3-Oxocarboxylic acids

This compound is 3-Oxopropanoate.
KEGG compound C00222
Also called: Malonate semialdehyde

[Cross-references]
  PubChem: 3522
  ChEBI: 17960 33190
  PDB-CCD: FK2[PDBj]
  NIKKAJI: J7.174I
